MNXR180298: TR_met902_c_p

Reaction: (indol-3-yl)acetonitrile [side 1] = (indol-3-yl)acetonitrile [side 2]
Mass and charge balanced. Transport between compartments.
Compounds:
- (indol-3-yl)acetonitrile (MNXM1746; chebi:17566), C10H8N2, charge 0, SMILES N#CCC1=CNC2=C1C=CC=C2

The same reaction in each source database:
- ModelSEED rxn33336 (TR_met902_c_p): 3-Indoleacetonitrile [inside] = 3-Indoleacetonitrile [outside]
- ModelSEED rxn33338 (TR_met902_c_g): 3-Indoleacetonitrile [inside] = 3-Indoleacetonitrile [outside]
